Caption: Arrows and reactions are coloured by the change in molecular complexity, determined using the SC-Score. Green indicates a negative change in molecule complexity, which in most cases corresponds to a synthetically useful transformation. Red indicates a positive change in molecular complexity. Colours are determined relative to the other transformations leading to a specific molecule. Some reactions have been removed for clarity. Pathway published in reference 68.
Paper: RetroBioCat as a computer-aided synthesis planning tool for biocatalytic reactions and cascades. William Finnigan, et al. Nat Catal. ;4(2):98-104. PMC7116764, F1
Pathway figure: An example generated using Network Explorer to illustrate changes in molecular complexity
